magnoflorine
Rattus norvegicus, Comparative Toxicogenomics Database, MeSH C001670

Interactions in context:
- [geniposide co-treated with phellodendrine co-treated with magnoflorine co-treated with Chlorogenic Acid co-treated with crocin co-treated with Flavonoids co-treated with Berberine Alkaloids] inhibits the reaction [[COL2A1 protein co-treated with Freund's Adjuvant] results in decreased abundance of Amino Acids] (PMID 24709313)
- [geniposide co-treated with phellodendrine co-treated with magnoflorine co-treated with Chlorogenic Acid co-treated with crocin co-treated with Flavonoids co-treated with Berberine Alkaloids] inhibits the reaction [[COL2A1 protein co-treated with Freund's Adjuvant] results in decreased abundance of Pantothenic Acid] (PMID 24709313)
- [geniposide co-treated with phellodendrine co-treated with magnoflorine co-treated with Chlorogenic Acid co-treated with crocin co-treated with Flavonoids co-treated with Berberine Alkaloids] inhibits the reaction [[COL2A1 protein co-treated with Freund's Adjuvant] results in decreased abundance of phenylpyruvic acid] (PMID 24709313)
- [geniposide co-treated with phellodendrine co-treated with magnoflorine co-treated with Chlorogenic Acid co-treated with crocin co-treated with Flavonoids co-treated with Berberine Alkaloids] inhibits the reaction [[COL2A1 protein co-treated with Freund's Adjuvant] results in increased abundance of Allantoin] (PMID 24709313)
- [geniposide co-treated with phellodendrine co-treated with magnoflorine co-treated with Chlorogenic Acid co-treated with crocin co-treated with Flavonoids co-treated with Berberine Alkaloids] inhibits the reaction [[COL2A1 protein co-treated with Freund's Adjuvant] results in increased abundance of Amino Acids] (PMID 24709313)
- [geniposide co-treated with phellodendrine co-treated with magnoflorine co-treated with Chlorogenic Acid co-treated with crocin co-treated with Flavonoids co-treated with Berberine Alkaloids] inhibits the reaction [[COL2A1 protein co-treated with Freund's Adjuvant] results in increased abundance of Carnitine] (PMID 24709313)
- [geniposide co-treated with phellodendrine co-treated with magnoflorine co-treated with Chlorogenic Acid co-treated with crocin co-treated with Flavonoids co-treated with Berberine Alkaloids] inhibits the reaction [[COL2A1 protein co-treated with Freund's Adjuvant] results in increased abundance of Citric Acid] (PMID 24709313)
- [geniposide co-treated with phellodendrine co-treated with magnoflorine co-treated with Chlorogenic Acid co-treated with crocin co-treated with Flavonoids co-treated with Berberine Alkaloids] inhibits the reaction [[COL2A1 protein co-treated with Freund's Adjuvant] results in increased abundance of Creatine] (PMID 24709313)
- [geniposide co-treated with phellodendrine co-treated with magnoflorine co-treated with Chlorogenic Acid co-treated with crocin co-treated with Flavonoids co-treated with Berberine Alkaloids] inhibits the reaction [[COL2A1 protein co-treated with Freund's Adjuvant] results in increased abundance of Creatinine] (PMID 24709313)
- [geniposide co-treated with phellodendrine co-treated with magnoflorine co-treated with Chlorogenic Acid co-treated with crocin co-treated with Flavonoids co-treated with Berberine Alkaloids] inhibits the reaction [[COL2A1 protein co-treated with Freund's Adjuvant] results in increased abundance of phenylacetylglycine] (PMID 24709313)
- [geniposide co-treated with phellodendrine co-treated with magnoflorine co-treated with Chlorogenic Acid co-treated with crocin co-treated with Flavonoids co-treated with Berberine Alkaloids] inhibits the reaction [[COL2A1 protein co-treated with Freund's Adjuvant] results in increased abundance of Succinic Acid] (PMID 24709313)
- [geniposide co-treated with phellodendrine co-treated with magnoflorine co-treated with Chlorogenic Acid co-treated with crocin co-treated with Flavonoids co-treated with Berberine Alkaloids] inhibits the reaction [[COL2A1 protein co-treated with Freund's Adjuvant] results in increased abundance of Uric Acid] (PMID 24709313)
- [geniposide co-treated with phellodendrine co-treated with magnoflorine co-treated with Chlorogenic Acid co-treated with crocin co-treated with Flavonoids co-treated with Berberine Alkaloids] inhibits the reaction [[COL2A1 protein co-treated with Freund's Adjuvant] results in increased abundance of Uridine] (PMID 24709313)
- [geniposide co-treated with phellodendrine co-treated with magnoflorine co-treated with Chlorogenic Acid co-treated with crocin co-treated with Flavonoids co-treated with Berberine Alkaloids] inhibits the reaction [[COL2A1 protein co-treated with Freund's Adjuvant] results in increased secretion of IL1B protein] (PMID 24709313)
